L-tryptophan biosynthesis in Methanoculleus marisnigri (strain ATCC 35101 / DSM 1498 / JR1)

Class: Amino-acid biosynthesis

Sub-pathway: L-tryptophan from chorismate
Step 2 of 5: Anthranilate phosphoribosyltransferase, gene trpD (Memar_0073), UniProt A3CRK8, EC 2.4.2.18
  N-(5-phospho-beta-D-ribosyl)anthranilate + diphosphate = 5-phospho-alpha-D-ribose 1-diphosphate + anthranilate [RHEA:11768]
  Cofactors: Mg(2+)
  Evidence for the pathway: by sequence model
